Ubiquinone biosynthesis in Shewanella baltica (strain OS185)

Class: Cofactor biosynthesis

Member: 4-hydroxybenzoate octaprenyltransferase, gene ubiA (Shew185_3891), UniProt A6WT76, EC 2.5.1.39
  all-trans-octaprenyl diphosphate + 4-hydroxybenzoate = 4-hydroxy-3-(all-trans-octaprenyl)benzoate + diphosphate [RHEA:27782]
  Cofactors: Mg(2+)
  Location: Cell inner membrane; Multi-pass membrane protein
  Function: Catalyzes the prenylation of para-hydroxybenzoate (PHB) with an all-trans polyprenyl group. Mediates the second step in the final reaction sequence of ubiquinone-8 (UQ-8) biosynthesis, which is the condensation of the polyisoprenoid side chain with PHB, generating the first membrane-bound Q intermediate 3-octaprenyl-4-hydroxybenzoate.
  Evidence for the pathway: by sequence model
Member: 3-octaprenyl-4-hydroxybenzoate carboxy-lyase, gene ubiD (Shew185_3859), UniProt A6WT44, EC 4.1.1.98
  a 4-hydroxy-3-(all-trans-polyprenyl)benzoate + H(+) = a 2-(all-trans-polyprenyl)phenol + CO2 [RHEA:41680]
  Cofactors: prenylated FMN, Mn(2+)
  Location: Cell membrane; Peripheral membrane protein
  Evidence for the pathway: by sequence model
Member: Ubiquinone/menaquinone biosynthesis C-methyltransferase UbiE, gene ubiE (Shew185_0419), UniProt A6WIE9, EC 2.1.1.163, 2.1.1.201
  a 2-demethylmenaquinol + S-adenosyl-L-methionine = a menaquinol + S-adenosyl-L-homocysteine + H(+) [RHEA:42640]
  a 2-methoxy-6-(all-trans-polyprenyl)benzene-1,4-diol + S-adenosyl-L-methionine = a 5-methoxy-2-methyl-3-(all-trans-polyprenyl)benzene-1,4-diol + S-adenosyl-L-homocysteine + H(+) [RHEA:28286]
  Function: Methyltransferase required for the conversion of demethylmenaquinol (DMKH2) to menaquinol (MKH2) and the conversion of 2-polyprenyl-6-methoxy-1,4-benzoquinol (DDMQH2) to 2-polyprenyl-3-methyl-6-methoxy-1,4-benzoquinol (DMQH2).
  Evidence for the pathway: by sequence model
Member: Ubiquinone biosynthesis O-methyltransferase, gene ubiG (Shew185_2288), UniProt A6WNN7, EC 2.1.1.222, 2.1.1.64
  a 3-demethylubiquinol + S-adenosyl-L-methionine = a ubiquinol + S-adenosyl-L-homocysteine + H(+) [RHEA:44380]
  a 3-(all-trans-polyprenyl)benzene-1,2-diol + S-adenosyl-L-methionine = a 2-methoxy-6-(all-trans-polyprenyl)phenol + S-adenosyl-L-homocysteine + H(+) [RHEA:31411]
  Evidence for the pathway: by sequence model
Regulator: Probable protein kinase UbiB, gene ubiB (Shew185_0417), UniProt A6WIE7, EC 2.7.-.-
  Location: Cell inner membrane; Multi-pass membrane protein
  Function: Is probably a protein kinase regulator of UbiI activity which is involved in aerobic coenzyme Q (ubiquinone) biosynthesis.
